# References for The Pore-forming Equinatoxin (Equinatoxin) Family (TC 1.C.38)

Alegre-Cebollada, J., M. Cunietti, E. Herrero-Galán, J.G. Gavilanes, and A. Martínez-del-Pozo. (2008). Calorimetric scrutiny of lipid binding by sticholysin II toxin mutants. J. Mol. Biol. 382: 920-930.
Alegre-Cebollada, J., M. Oñaderra, J.G. Gavilanes, and A.M. del Pozo. (2007). Sea anemone actinoporins: the transition from a folded soluble state to a functionally active membrane-bound oligomeric pore. Curr. Protein. Pept. Sci. 8: 558-572.
Alvarado-Mesén, J., F. Solano-Campos, L. Canet, L. Pedrera, Y.P. Hervis, C. Soto, H. Borbón, M.E. Lanio, B. Lomonte, A. Valle, and C. Alvarez. (2019). Cloning, purification and characterization of nigrelysin, a novel actinoporin from the sea anemone Anthopleura nigrescens. Biochimie 156: 206-223.
Alvarez C., Mancheno JM., Martinez D., Tejuca M., Pazos F. and Lanio ME. (2009). Sticholysins, two pore-forming toxins produced by the Caribbean Sea anemone Stichodactyla helianthus: their interaction with membranes. Toxicon. 54(8):1135-47.
Anastasiadis, A., G. Anderluh, P. Maeek, and D. Turk. (2001). Crystal structure of the soluble form of equinatoxin II, a pore-forming toxin from the sea anemone Actinia equina. Structure 9: 341-346.
Bakrac, B., A. Kladnik, P. Macek, G. McHaffie, A. Werner, J.H. Lakey, and G. Anderluh. (2010). A toxin-based probe reveals cytoplasmic exposure of Golgi sphingomyelin. J. Biol. Chem. 285: 22186-22195.
Bakrac, B., I. Gutiérrez-Aguirre, Z. Podlesek, A.F. Sonnen, R.J. Gilbert, P. Macek, J.H. Lakey, and G. Anderluh. (2008). Molecular determinants of sphingomyelin specificity of a eukaryotic pore-forming toxin. J. Biol. Chem. 283: 18665-18677.
Barlic, A., I. Gutiérrez-Aguirre, J.M.M. Caaveiro, A. Cruz, M.-B. Ruiz-Argüello, J. Pérez-Gil, and J.M. González-Mañas. (2004). Lipid phase coexistence favors membrane insertion of equinatoxin-II, a pore-forming toxin from Actinia equina. J. Biol. Chem. 279: 34209-34216.
Belmonte, G., G. Menestrina, C. Pederzolli, I. Kriaj, F. Gubensek, T. Turk, and P. Macek. (1994). Primary and secondary structure of a pore-forming toxin from the sea anemone, Actinia equina L, and its association with lipid vesicles. Biochim. Biophys. Acta 1192: 197-204.
Borges, M.H., F. Andrich, P.H. Lemos, T.G. Soares, T.N. Menezes, F.V. Campos, L.X. Neves, W. Castro-Borges, and S.G. Figueiredo. (2018). Combined proteomic and functional analysis reveals rich sources of protein diversity in skin mucus and venom from the Scorpaena plumieri fish. J Proteomics 187: 200-211.
Escalona-Rodriguez, F.A., Y. Cruz-Leal, J. La O-Bonet, J.A. Pérez-Erviti, M.E. Valdés-Tresanco, A.L. Rivero-Hernández, M. Sifontes-Niebla, A. Manso-Vargas, B. Sánchez, C. Alvarez, L.R.S. Barbosa, R. Itri, and M.E. Lanio. (2024). Unveiling Sticholysin II and plasmid DNA interaction: Implications for developing non-viral vectors. Toxicon 238: 107571.
Frazão, B., V. Vasconcelos, and A. Antunes. (2012). Sea anemone (Cnidaria, Anthozoa, Actiniaria) toxins: an overview. Mar Drugs 10: 1812-1851.
García-Linares, S., E. Rivera-de-Torre, K. Morante, K. Tsumoto, J.M. Caaveiro, J.G. Gavilanes, J.P. Slotte, and &.#.1.9.3.;. Martínez-Del-Pozo. (2016). Differential Effect of Membrane Composition on the Pore-Forming Ability of Four Different Sea Anemone Actinoporins. Biochemistry 55: 6630-6641.
García-Linares, S., T. Maula, E. Rivera-de-Torre, J.G. Gavilanes, J.P. Slotte, and &.#.1.9.3.;. Martínez-Del-Pozo. (2016). Role of the Tryptophan Residues in the Specific Interaction of the Sea Anemone Stichodactyla helianthus's Actinoporin Sticholysin II with Biological Membranes. Biochemistry 55: 6406-6420.
Gupta, L.K., J. Molla, and A.A. Prabhu. (2023). Story of Pore-Forming Proteins from Deadly Disease-Causing Agents to Modern Applications with Evolutionary Significance. Mol Biotechnol. [Epub: Ahead of Print]
Hoang, Q.T., S.H. Cho, S.F. McDaniel, S.H. Ok, R.S. Quatrano, and J.S. Shin. (2009). An actinoporin plays a key role in water stress in the moss Physcomitrella patens. New Phytol 184: 502-510.
Hong, Q. I. Gutiérrez-Aguirre, A. Barlic, P. Malovrh, K. Kristan, Z. Podlesek, P. Macek, D. Turk, J.M. Gonzáles-Mañas, J.H. Lakey, and G. Anderluh. (2002). Two-step membrane binding by equinatoxin II, a pore-forming toxin from the sea anemone, involves an exposed aromatic cluster and a flexible helix. J. Biol. Chem. 277: 41916-41924.
Huang, G., K. Willems, M. Soskine, C. Wloka, and G. Maglia. (2017). Electro-osmotic capture and ionic discrimination of peptide and protein biomarkers with FraC nanopores. Nat Commun 8: 935.
Kawashima Y., H. Nagai, M. Ishida, Y. Nagashima, K. Shiomi. (2003). Primary structure of echotoxin 2, an actinoporin-like hemolytic toxin from the salivary gland of the marine gastropod Monoplex echo. Toxicon. 42: 491-497.
Kristan KC., Viero G., Dalla Serra M., Macek P. and Anderluh G. (2009). Molecular mechanism of pore formation by actinoporins. Toxicon. 54(8):1125-34.
Kristan, K., Z. Podlesek, V. Hojnik, I. Gutiérrez-Aguirre, G. Guncar, D. Turk, J.M. González-Mañas, J.H. Lakey, P. Macek, and G. Anderluh. (2004). Pore formation by equinatoxin, a eukaryotic pore-forming toxin, requires a flexible N-terminal region and a stable β-sandwich. J. Biol. Chem. 279: 46509-46517.
Lanio, M.E., V. Morera, C. Alvarez, M. Tejuca, T. Gómez, F. Pazos, V. Besada, D. Martínez, V. Huerta, G. Padrón, and M. de los Angeles Chávez. (2001). Purification and characterization of two hemolysins from Stichodactyla helianthus. Toxicon 39: 187-194.
Leychenko, E., M. Isaeva, E. Tkacheva, E. Zelepuga, A. Kvetkina, K. Guzev, M. Monastyrnaya, and E. Kozlovskaya. (2018). Multigene Family of Pore-Forming Toxins from Sea Anemone. Mar Drugs 16:.
Li, Y., Y. Li, H.M. Mengist, C. Shi, C. Zhang, B. Wang, T. Li, Y. Huang, Y. Xu, and T. Jin. (2021). Structural Basis of the Pore-Forming Toxin/Membrane Interaction. Toxins (Basel) 13:.
Macrander, J. and M. Daly. (2016). Evolution of the Cytolytic Pore-Forming Proteins (Actinoporins) in Sea Anemones. Toxins (Basel) 8:.
Mebs D., Langeluddeke T. (1992). European viper venoms: haemorrhagic and myotoxic activities. Toxicon. 30: 1303-1306.
Mechaly, A.E., A. Bellomio, D. Gil-Cartón, K. Morante, M. Valle, J.M. González-Mañas, and D.M. Guérin. (2011). Structural insights into the oligomerization and architecture of eukaryotic membrane pore-forming toxins. Structure 19: 181-191.
Mesa-Galloso, H., K.H. Delgado-Magnero, S. Cabezas, A. López-Castilla, J.E. Hernández-González, L. Pedrera, C. Alvarez, D.P. Tieleman, A.J. García-Saez, M.E. Lanio, U. Ros, and P.A. Valiente. (2016). Disrupting a key hydrophobic pair in the oligomerization interface of the actinoporins impairs their pore-forming activity. Protein. Sci. [Epub: Ahead of Print]
Mesa-Galloso, H., P.A. Valiente, M.E. Valdés-Tresanco, R.F. Epand, M.E. Lanio, R.M. Epand, C. Alvarez, D.P. Tieleman, and U. Ros. (2019). Membrane Remodeling by the Lytic Fragment of SticholysinII: Implications for the Toroidal Pore Model. Biophys. J. [Epub: Ahead of Print]
Morante, K., A. Bellomio, D. Gil-Carton, L. Redondo-Morata, J. Sot, S. Scheuring, M. Valle, J.M. Gonzalez-Manas, K. Tsumoto, and J.M. Caaveiro. (2016). Identification of a Membrane-Bound Prepore Species Clarifies the Lytic Mechanism of Actinoporins. J. Biol. Chem. [Epub: Ahead of Print]
Morante, K., J.M. Caaveiro, A.R. Viguera, K. Tsumoto, and J.M. González-Mañas. (2015). Functional characterization of Val60, a key residue involved in the membrane-oligomerization of fragaceatoxin C, an actinoporin from Actinia fragacea. FEBS Lett. 589: 1840-1846.
Poklar, N., J. Fritz, P. Macek, G. Vesnaver, and T.V. Chalikian. (1999). Interaction of the pore-forming protein equinatoxin II with model lipid membranes: a calorimetric and spectroscopic study. Biochemistry 38: 14999-15008.
Rojko, N., M. Dalla Serra, P. Maček, and G. Anderluh. (2015). Pore formation by actinoporins, cytolysins from sea anemones. Biochim. Biophys. Acta. [Epub: Ahead of Print]
Ros, U., G.P.B. Carretero, J. Paulino, E. Crusca, Jr, F. Pazos, E.M. Cilli, M.E. Lanio, S. Schreier, and C. Alvarez. (2019). Self-association and folding in membrane determine the mode of action of peptides from the lytic segment of sticholysins. Biochimie 156: 109-117.
Schön, P., A.J. García-Sáez, P. Malovrh, K. Bacia, G. Anderluh, and P. Schwille. (2008). Equinatoxin II permeabilizing activity depends on the presence of sphingomyelin and lipid phase coexistence. Biophys. J. 95: 691-698.
Shiomi K., Y. Kawashima, M. Mizukami, Y. Nagashima. (2002). Properties of proteinaceous toxins in the salivary gland of the marine gastropod (Monoplex echo). Toxicon. 40: 563-71.
Simpson, R.J., G.E. Reid, R.L. Maritz, C. Morton, and R.S. Norton. (1990). Complete amino acid sequence of tenebrosin-C, a cardiac stimulatory and haemolytic protein from the sea anemone Actina tenebrosa. Eur. J. Biochem. 190: 319-328.
Šolinc, G., T. Švigelj, N. Omersa, T. Snoj, K. Pirc, N. Žnidaršič, A. Yamaji-Hasegawa, T. Kobayashi, G. Anderluh, and M. Podobnik. (2022). Pore-forming moss protein bryoporin is structurally and mechanistically related to actinoporins from evolutionarily distant cnidarians. J. Biol. Chem. 298: 102455.
Soto, C., G. Bergado, R. Blanco, T. Griñán, H. Rodríguez, U. Ros, F. Pazos, M.E. Lanio, A.M. Hernández, and C. Álvarez. (2018). Sticholysin II-mediated cytotoxicity involves the activation of regulated intracellular responses that anticipates cell death. Biochimie 148: 18-35.
Tanaka, K., J.M. Caaveiro, K. Morante, J.M. González-Mañas, and K. Tsumoto. (2015). Structural basis for self-assembly of a cytolytic pore lined by protein and lipid. Nat Commun 6: 6337.
Tejuca, M., S.M. Dalla, C. Potrich, C. Alvarez, and G. Menestrina. (2001). Sizing and radius of the pore formed in erythrocytes and lipid vesicles by the toxin sticholysin I from the sea anemone Stichodactyla helianthus. J. Membr. Biol. 183: 125-135.
Wloka, C., N.L. Mutter, M. Soskine, and G. Maglia. (2016). Alpha-Helical Fragaceatoxin C Nanopore Engineered for Double-Stranded and Single-Stranded Nucleic Acid Analysis. Angew Chem Int Ed Engl 55: 12494-12498.